apraclonidine
Canis lupus familiaris, Comparative Toxicogenomics Database, MeSH C016986

Effects on cell and tissue processes:
- apraclonidine results in decreased regulation of heart rate, in Cardiovascular System (PMID 8720243)
